Target: OSTC
Organism: Homo sapiens
Identifier: Q9NRP0
Protein name: Oligosaccharyltransferase complex subunit OSTC

Regulation collected from pathway and interaction resources:
- AR (Androgen receptor) regulates transcription of OSTC [HTRIdb; PMID 20610535]
- ESR1 (Estrogen receptor) regulates transcription of OSTC [HTRIdb; PMID 18414489]

Intercellular roles and location: intracellular, transmembrane